# Deleted entry
EC 3.4.4.25
Class: Hydrolases > Acting on peptide bonds (peptidases) > Peptidyl peptide hydrolases (deleted sub-subclass)

Comment
- Deleted entry: Streptomyces alkalophilic keratinase

History
- EC 3.4.4.25 created 1965, deleted 1972
